# PTCH2+SHH
Organism: Homo sapiens
Identifier: complex of Q15465_Q9Y6C5

Regulation collected from pathway and interaction resources:
Signalling regulators without a cited paper, each activates PTCH2+SHH: BOC, CDON, GAS1, LRP2 [KEGG-MEDICUS]